Regulated operon: yitE
Species: Bacillus subtilis 168
Database: DBTBS 4.1

Genes
Genes Synonyms Direction Genome position Function COG ID
yitE
- 1174136..1174765 COG1284S

Operon evidence: Genome analysis; downstream gene is on the opposite strand
Reference:

Promoters

Binding factor Regulation Location Absolute position Binding seq.(cis-element) Experimental evidence
SpoIIID Negative ND ND ND Eichenberger P, et al. (2004): GS AR

Terminator

Terminator sequence Absolute position Position from stop codon Free energy [kcal/mol] Downstream of
CATCAGAAAAATCGGCAATGTAAGCCGCTTTCTCTTTATTTGT
            >>>>       <<<<
1173691..1173705
431..445
-6.9
yitE
